# Mycolipenoyl-CoA
KEGG compound C22062

Reactions:
Mycolipenoyl-CoA + 2-(Long-chain-fatty acyl)-trehalose <=> 2-(Long-chain-fatty acyl)-3-mycolipenoyl-trehalose + CoA (R12288, EC 2.3.1.278)
